An enzyme

Reaction
* a [methyl-Co(III) methanol-specific corrinoid protein] + CoM = methyl-CoM + a [Co(I) methanol-specific corrinoid protein]

Reactions in KEGG
* Methanol + Coenzyme M <=> 2-(Methylthio)ethanesulfonate + H2O (R09098)
* Coenzyme M + Methyl-Co(III) corrinoid protein <=> 2-(Methylthio)ethanesulfonate + Co(I) corrinoid protein (R10000)

Substrates
* [methyl-Co(III) methanol-specific corrinoid protein]; CoM

Products
* methyl-CoM; [Co(I) methanol-specific corrinoid protein]

Pathways
* Methane metabolism (map00680)
* Microbial metabolism in diverse environments (map01120)

The enzyme described above: [methyl-Co(III) methanol-specific corrinoid protein]---coenzyme M methyltransferase
EC 2.1.1.246
Class: Transferases > Transferring one-carbon groups > Methyltransferases
Systematic name: methylated methanol-specific corrinoid protein:CoM methyltransferase
Also called: methyltransferase 2 (ambiguous); mtaA (gene name)

Comment
* The enzyme, which is involved in methanogenesis from methanol, catalyses the transfer of a methyl group from a corrinoid protein (see EC 2.1.1.90, methanol---corrinoid protein Co-methyltransferase), where it is bound to the cobalt cofactor, to CoM, forming the substrate for EC 2.8.4.1, coenzyme-B sulfoethylthiotransferase, the enzyme that catalyses the final step in methanogenesis. Free methylcob(I)alamin can substitute for the corrinoid protein in vitro [5].

Orthologs
* [methyl-Co(III) methanol/glycine betaine-specific corrinoid protein]:coenzyme M methyltransferase (mtaA, K14080)

History
* EC 2.1.1.246 created 2012

References
* LeClerc GM and Grahame DA. Methylcobamide:coenzyme M methyltransferase isozymes from Methanosarcina barkeri. Physicochemical characterization, cloning, sequence analysis, and heterologous gene expression. J Biol Chem 271:18725-31 (1996) PMID:8702528
* Harms U and Thauer RK. Methylcobalamin: coenzyme M methyltransferase isoenzymes MtaA and MtbA from Methanosarcina barkeri. Cloning, sequencing and differential transcription of the encoding genes, and functional overexpression of the mtaA gene in Escherichia coli. Eur J Biochem 235:653-9 (1996) PMID:8654414
* Sauer K and Thauer RK. Methanol:coenzyme M methyltransferase from Methanosarcina barkeri. Zinc dependence and thermodynamics of the methanol:cob(I)alamin methyltransferase reaction. Eur J Biochem 249:280-5 (1997) PMID:9363780
* Sauer K et al. Methanol:coenzyme M methyltransferase from Methanosarcina barkeri. Purification, properties and encoding genes of the corrinoid protein MT1. Eur J Biochem 243:670-7 (1997) PMID:9057830
* Sauer K and Thauer RK. Methanol:coenzyme M methyltransferase from Methanosarcina barkeri -- substitution of the corrinoid harbouring subunit MtaC by free cob(I)alamin. Eur J Biochem 261:674-81 (1999) PMID:10215883
